Reaction catalysed:
- 3,4-dihydroxybenzoate + H(+) = catechol + CO2
Rhea reactions: 3,4-dihydroxybenzoate + H(+) = catechol + CO2 (RHEA:22416)
Cofactors recorded on its proteins: prenylated FMN (2), Mn(2+) (2)

Swiss-Prot proteins (3 in 2 organisms):
- Lactiplantibacillus plantarum (strain ATCC BAA-793 / NCIMB 8826 / WCFS1) (Lactobacillus plantarum): lpdC (F9US27)
- Sedimentibacter hydroxybenzoicus (Clostridium hydroxybenzoicum): P86833, shdC (Q9S4M7)

This is EC 4.1.1.63, protocatechuate decarboxylase.
Other names: 3,4-dihydroxybenzoate decarboxylase; protocatechuate carboxy-lyase
Class: Lyases (EC 4.-.-.-) > Carbon-carbon lyases (EC 4.1.-.-) > Carboxy-lyases (EC 4.1.1.-)
